Text mining of the figure suggests these Homo sapiens genes: PLCG1, BCL10, MALT1, TRAF5, TRAF4, TRAF3, TRAF6, TRAF1, TRAF2, LTB, RELB

Caption: NF-κB activates three metabolic pathways
Paper: Inflammatory Factors: A Key Contributor to Stress-Induced Major Depressive Disorder. Qian Liu, et al. Cells. 2025 May;14(9). PMC12071403, F4
Pathway figure: Inflammatory Factors: A Key Contributor to Stress-Induced Major Depressive Disorder
